Reaction: H2O + 2(S)-[Adenosyl-5'-(phosphorylamino)]-3-(3-indolyl)propionic acid methyl ester <-> AMP + L-Tryptophan methylester (SABIO-RK)

Escherichia coli: Hydrolases (EC 3), hinT (P0ACE7). Source: Phosphoramidate pronucleotides: a comparison of the phosphoramidase substrate specificity of human and Escherichia coli histidine triad nucleotide binding proteins (PMID 17217311).
  - H2O + 2(S)-[Adenosyl-5'-(phosphorylamino)]-3-(3-indolyl)propionic acid methyl ester => L-Tryptophan methylester + AMP; rate law Michaelis-Menten; recombinant; pH 7.2, 25 °C; kcat/Km(2(S)-[Adenosyl-5'-(phosphorylamino)]-3-(3-indolyl)propionic acid methyl ester) 2.8e+04 ± 4000 M^-1 s^-1, Km(2(S)-[Adenosyl-5'-(phosphorylamino)]-3-(3-indolyl)propionic acid methyl ester) 4.3e-05 ± 3e-06 M, concentration(2(S)-[Adenosyl-5'-(phosphorylamino)]-3-(3-indolyl)propionic acid methyl ester) 4e-06 to 5e-05 M, kcat 1.1 ± 0.1 s^-1
Homo sapiens: Hydrolases (EC 3), HINT1 (P49773). Source: Phosphoramidate pronucleotides: a comparison of the phosphoramidase substrate specificity of human and Escherichia coli histidine triad nucleotide binding proteins (PMID 17217311).
  - 2(S)-[Adenosyl-5'-(phosphorylamino)]-3-(3-indolyl)propionic acid methyl ester + H2O => AMP + L-Tryptophan methylester; tissue CEM cell; rate law Michaelis-Menten; recombinant; pH 7.2, 25 °C; concentration(2(S)-[Adenosyl-5'-(phosphorylamino)]-3-(3-indolyl)propionic acid methyl ester) 4e-06 to 5e-05 M, kcat/Km(2(S)-[Adenosyl-5'-(phosphorylamino)]-3-(3-indolyl)propionic acid methyl ester) 230 ± 40 M^-1 s^-1, Km(2(S)-[Adenosyl-5'-(phosphorylamino)]-3-(3-indolyl)propionic acid methyl ester) 4.1e-05 ± 4e-06 M, kcat 0.012 ± 0.001 s^-1